Abcg2 mouse PMID:23136123
GO-CAM causal activity model. Organism: Mus musculus.
Gene products: Abcg2

Steps, upstream to downstream:
1. activity of Abcg2 [PMID 23136123]
   is causally upstream of or within step 2 (G1/S transition of mitotic cell cycle) [PMID 23136123]
2. G1/S transition of mitotic cell cycle
   occurs in: heart [PMID 23136123]
3. activity of Abcg2 [PMID 23136123]
   is causally upstream of or within step 4 (G1/S transition of mitotic cell cycle) [PMID 23136123]
4. G1/S transition of mitotic cell cycle
   occurs in: progenitor cell [PMID 23136123]
5. activity of Abcg2 [PMID 23136123]
   is causally upstream of or within step 6 (asymmetric cell division) [PMID 23136123]
6. asymmetric cell division
   occurs in: heart [PMID 23136123]
7. activity of Abcg2 [PMID 23136123]
   is causally upstream of or within gene expression [PMID 23136123]